Tchh (MGI:MGI:2177944)
Organism: Mus musculus
Type: Gene Ontology causal activity model

Annotated activities:
- Tchh acts causally upstream of or within intermediate filament organization [direct assay: PMID 12853460]
- Tchh has protein-macromolecule adaptor activity [direct assay: PMID 12853460]